Relations of Homo sapiens CEP85 in Comparative Toxicogenomics Database, through Pathway Commons

CEP85 is affected by Enterolactone [PMID 19167446]; FR900359 [PMID 37730182]; Resveratrol [PMID 23557933]; acrolein [PMID 32699268, 32845096]; alpha-pinene [PMID 32699268]; benzo[a]pyrene [PMID 27901495]; bisphenol A [PMID 31601247]; butan-1-ol [PMID 29432896]; butanal [PMID 30002397]; coumestrol [PMID 19167446]; dioxygen [PMID 26516004]; disodium selenite [PMID 18175754]; doxorubicin [PMID 29803840]; fulvestrant [PMID 31601247]; heptanal [PMID 30002397]; hexanal [PMID 30002397]; leflunomide [PMID 28988120]; methyl methanesulfonate [PMID 23649840]; nonanal [PMID 30002397]; octanal [PMID 30002397]; ozone [PMID 32699268, 32845096]; paracetamol [PMID 22230336, 33387578]; pentanal [PMID 30002397]; potassium dichromate [PMID 23718831]; propanal [PMID 30002397].
CEP85 is affected by sodium arsenite [PMID 34032870]; urethane [PMID 28818685]; valproic acid [PMID 29154799]; volatile organic compound [PMID 32699268].